Pathway: glycolysis
Organism: Chloroflexus aurantiacus (strain ATCC 29364 / DSM 637 / Y-400-fl)

Class: Carbohydrate degradation

Sub-pathway: D-glyceraldehyde 3-phosphate and glycerone phosphate from D-glucose
Step 3 of 4: ATP-dependent 6-phosphofructokinase, gene pfkA (Chy400_0274), UniProt B9LHK4, EC 2.7.1.11
  beta-D-fructose 6-phosphate + ATP = beta-D-fructose 1,6-bisphosphate + ADP + H(+) [RHEA:16109]
  Cofactors: Mg(2+)
  Location: Cytoplasm
  Evidence for the pathway: by sequence model

Sub-pathway: pyruvate from D-glyceraldehyde 3-phosphate
Step 2 of 5: Phosphoglycerate kinase, gene pgk (Chy400_3055), UniProt B9LM50, EC 2.7.2.3
  (2R)-3-phosphoglycerate + ATP = (2R)-3-phospho-glyceroyl phosphate + ADP [RHEA:14801]
  Location: Cytoplasm
  Evidence for the pathway: by sequence model
Step 3 of 5: 2,3-bisphosphoglycerate-independent phosphoglycerate mutase, gene gpmI (Chy400_1252), UniProt B9LBA2, EC 5.4.2.12
  (2R)-2-phosphoglycerate = (2R)-3-phosphoglycerate [RHEA:15901]
  Cofactors: Mn(2+)
  Function: Catalyzes the interconversion of 2-phosphoglycerate and 3-phosphoglycerate.
  Evidence for the pathway: by sequence model
